Skeletal muscle fiber and notochord development enabled by smyhc1 Drer
GO-CAM causal activity model. Organism: Danio rerio.

Activities:
1. activity of smyhc1 [PMID 33016623]
   is causally upstream of or within notochord development [PMID 33016623]

2. activity of smyhc1 [PMID 33016623]
   is causally upstream of or within skeletal muscle fiber development [PMID 33016623]
Other statements:
- molecular_function
- notochord development
- skeletal muscle fiber development
- smyhc1

Gene products: smyhc1